Chrysene
KEGG compound C14222
Also called: 1,2-Benzophenanthrene; Benz[a]phenanthrene

Properties:
* Formula: C18H12
* Exact mass: 228.0939
* Mol weight: 228.29

Cross-references:
* CAS: 218-01-9
* PubChem: 7847032
* NIKKAJI: J9.274F
